MNXR158609: HMR 3055

Reaction: 11 NADH + 12 acetyl-CoA + 11 H2O2 = (9Z,12Z,15Z,18Z)-tetracosatetraenoyl-CoA + 11 CoA + 11 O2 + 11 NAD(+) + 11 H2O
Not balanced or not checked.

The same reaction in each source database:
- BiGG HMR_3055 (HMR 3055): 12 Acetyl-CoA + 11 Hydrogen peroxide + 3 H+ + 11 Nicotinamide adenine dinucleotide - reduced = 11 Coenzyme A + 11 H2O H2O + 11 Nicotinamide adenine dinucleotide + 11 O2 O2 + Tetracosatetraenoyl coenzyme A
